EC 1.8.4.11: peptide-methionine (S)-S-oxide reductase (BRENDA) (part 9 of 12)

Variants (continued):
- transgenic flies overexpressing MsrA show increased extended life span, with extended time of physical and sexual activity, and increased resistance to paraquat; Drosophila melanogaster [Weissbach 2005]
- yeast cells lacking MsrA show increased sensitivity to oxidative damage, a shortened lifespan under hyperoxic conditions, and methionine-(S)-S-oxide accumulation; Saccharomyces cerevisiae [Moskovitz 2005b]
- C107S (site-directed mutagenesis, the mutant shows 14% increased activity with DTT and 4% with thioredoxin compared to the wild-type enzyme); Bos taurus [Lowther 2000]
- C107S/C218S (site-directed mutagenesis, the mutant shows 78% reduced activity with DTT and 94% with thioredoxin compared to the wild-type enzyme); Bos taurus [Lowther 2000]
- C107S/C218S/C227S (site-directed mutagenesis, the mutant shows 61% reduced activity with DTT and 92% with thioredoxin compared to the wild-type enzyme); Bos taurus [Lowther 2000]
- C107S/C227S (site-directed mutagenesis, the mutant shows 4% reduced activity with DTT and 86% with thioredoxin compared to the wild-type enzyme); Bos taurus [Lowther 2000]
- C151A site-directed mutagenesis, activity with Hsp21 is similar to the wild-type enzyme; Arabidopsis thaliana [Gustavsson 2002]
- C15S (monothiol mutant); Alkaliphilus oremlandii [Kim 2015]
- C180S (the mutant of isoform E4 shows wild type activity); Solanum lycopersicum [Dai 2012]
- C180S (the mutant of isoform MSRA2 shows strongly reduced catalytic efficiency compared to the wild type enzyme); Solanum lycopersicum [Dai 2012]
- C188S (the mutant of isoform E4 shows strongly reduced catalytic efficiency compared to the wild type enzyme); Solanum lycopersicum [Dai 2012]
- C18S (exhibits lower enzymatic activity than the wild type enzyme); Leptospira interrogans [Sasoni 2021]
- C194S (the mutant of isoform E4 shows strongly reduced catalytic efficiency compared to the wild type enzyme); Solanum lycopersicum [Dai 2012]
- C198S (MsrA mutant, mutation of one recycling Cys to Ser results in an enzyme forming methionine but without recycling activity, probably due to formation of a nonproductive complex between sulfenic intermediate and thioredoxin); Escherichia coli [Boschi-Muller 2005]
- C198S (site-directed mutagenesis, altered kinetics and disulfide bond formation compared to the wild-type enzyme); Neisseria meningitidis [Antoine 2003]
- C198S (site-directed mutagenesis, altered kinetics compared to the wild-type enzyme); Neisseria meningitidis [Antoine 2003]
- C206S (site-directed mutagenesis, MsrA domain of PILB, inactive mutant); Neisseria meningitidis [Olry 2002]
- C218S (site-directed mutagenesis, the mutant shows 65% reduced activity with DTT and 78% with thioredoxin compared to the wild-type enzyme); Bos taurus [Lowther 2000]
- C218S/C227S (site-directed mutagenesis, the mutant shows 58% reduced activity with DTT and 96% with thioredoxin compared to the wild-type enzyme); Bos taurus [Lowther 2000]
- C227S (site-directed mutagenesis, the mutant shows 11% reduced activity with DTT and 81% with thioredoxin compared to the wild-type enzyme); Bos taurus [Lowther 2000]
- C25S (exhibits lower enzymatic activity than the wild type enzyme); Leptospira interrogans [Sasoni 2021]
- C25S (site-directed mutagenesis, inactive mutant); Saccharomyces cerevisiae [Moskovitz 2000]
- C285S (kcat value is similar to that of wild-type, while its Km value is slightly higher than that of the wild type); Treponema denticola [Han 2016]
- C348S (site-directed mutagenesis, MsrA domain of PILB, mutant is inactive with thioredoxin, but about 10fold more active than the wild-type enzyme MsrA domain); Neisseria meningitidis [Olry 2002]
- C37S (inactive); Solanum lycopersicum [Dai 2012]
- C52S (site-directed mutagenesis, inactive mutant, no protection of the cell against reactive oxygen species); Escherichia coli [Weissbach 2005]
- C52S (site-directed mutagenesis, reduced activity compared to the wild-type, no complementation of a msrA knockout mutant); Escherichia coli [Weissbach 2002]
- C72A (active-site mutant); Mus musculus [Lim 2013]
- C72S (site-directed mutagenesis, inactive mutant, no disulfide bond in the mutant enzyme); Bos taurus [Lowther 2000]
- C72S/C107S/C227S (site-directed mutagenesis, inactuve mutant); Bos taurus [Lowther 2000]
- C72S/C218S (site-directed mutagenesis, inactive mutant); Bos taurus [Lowther 2000]
- C86S/C206S (KM and kcat value are 19fold higher and 40fold slower compared to wild type, respectively. The Cys198-Cys206 disulfide bond is rather reduced by thioredoxin under steady-state conditions instead of the Cys51-Cys198 disulfide bond); Escherichia coli [Kriznik 2014]
- D134E (most active among the mutant enzymes tested, less active than wild-type); Aspergillus nidulans [Zhu 2016]
- D134N (lowest activity among all mutants tested for ac-L-Lys-L-Asn-l-Met(O)-L-Asp-L-Lys-dinitrophenol); Aspergillus nidulans [Zhu 2016]
- D164A (catalytic efficiency is about 120% of wild-type); Treponema denticola [Han 2016]
- D197A (kcat/Km for dabsyl-L-methionine (S)-sulfoxide is 1.46fold lower than wild-type value); Helicobacter pylori [Kim 2021]
- E165A (catalytic efficiency is similar to wild-type); Treponema denticola [Han 2016]
- E193A (kcat/Km for dabsyl-L-methionine (S)-sulfoxide is 1.3fold lower than wild-type value); Helicobacter pylori [Kim 2021]
- E193A/D197A (kcat/Km for dabsyl-L-methionine (S)-sulfoxide is 1.3fold lower than wild-type value); Helicobacter pylori [Kim 2021]
- E339A (kcat/Km for dabsyl-L-methionine (S)-sulfoxide is 1.5fold higher than wild-type value); Helicobacter pylori [Kim 2021]
- E55A (almost completely inactive, dimerization is hardly detectable); Alkaliphilus oremlandii [Lee 2015]
- E55D (almost completely inactive, incapable of dimerization); Alkaliphilus oremlandii [Lee 2015]
- E99Q (lowest activity towards all substrates tested except for ac-L-Lys-L-Asn-l-Met(O)-L-Asp-L-Lys-dinitrophenol); Aspergillus nidulans [Zhu 2016]
- F26A (site-directed mutagenesis, inactive mutant); Saccharomyces cerevisiae [Moskovitz 2000]
- F26H (site-directed mutagenesis, inactive mutant); Saccharomyces cerevisiae [Moskovitz 2000]
- G24A (site-directed mutagenesis, 60% reduced activity compared to the wild-type enzyme); Saccharomyces cerevisiae [Moskovitz 2000]
- G28A (site-directed mutagenesis, 81% reduced activity compared to the wild-type enzyme); Saccharomyces cerevisiae [Moskovitz 2000]
- M229L (mutant is insensitive to hyperoxidation by H2O2); Mus musculus [Kim 2016]
- M229V (mutation to corresponding residue of human enzyme, which is not hyperoxidized by H2O2. Mutant is insensitive to hyperoxidation); Mus musculus [Kim 2016]
- V231M (mutation to corresponding residue of mouse enzyme, which is hyperoxidized by H2O2. Mutant is sensitive to hyperoxidation); Homo sapiens [Kim 2016]
- W27A (site-directed mutagenesis, inactive mutant); Saccharomyces cerevisiae [Moskovitz 2000]
- W35F (site-directed mutagenesis, altered kinetics and disulfide bond formation compared to the wild-type enzyme); Neisseria meningitidis [Antoine 2003]
- W53F (site-directed mutagenesis, altered kinetics compared to the wild-type enzyme); Neisseria meningitidis [Antoine 2003]
- Y163A (catalytic efficiency is about 60% of wild-type); Treponema denticola [Han 2016]
- Y163A/E165A (catalytic efficiency is about 8% of wild-type); Treponema denticola [Han 2016]
- Y343F (kcat/Km for dabsyl-L-methionine (S)-sulfoxide is 1.25fold lower than wild-type value); Helicobacter pylori [Kim 2021]

Subunits:
- MsrA activity is located on the central domain of PILB, the fused domains are folded entities; Neisseria meningitidis [Olry 2002]
- MsrA and MsrB, EC 1.8.4.12, are fused together; Helicobacter pylori [Ezraty 2005]
- MsrA and enzyme MsrB, methionine S-oxide reductase (R-form oxidizing), form domains of a single polypeptide together with a third thioredoxin-like domain; Neisseria meningitidis [Ezraty 2005]
- amino acid sequence comparison; Neisseria meningitidis, Solanum lycopersicum, Deinococcus radiodurans [Kauffmann 2005]
- amino acid sequence comparison, analysis of three-dimensional structures, N-terminal coil, structure comparison to enzymes from other species; Escherichia coli [Kauffmann 2005]
- amino acid sequence comparison, analysis of three-dimensional structures, structure comparison to enzymes from other species; Neisseria gonorrhoeae, Bos taurus, Mycobacterium tuberculosis [Kauffmann 2005]
- amino acid sequence comparison, structure analysis, active enzyme possesses no N-terminal coil before the core; Bacillus subtilis [Kauffmann 2005]
- enzyme domain and active site structure, MsrA domain comprises residues 181-362, overview; Neisseria gonorrhoeae [Lowther 2002]
- residual dipolar coupling determination and analysis, comparison with the crystal structure, protein fold and tertiary structure determination; Dickeya chrysanthemi, Escherichia coli [Beraud 2002]
- the 2 enzyme activities, MsrA and MsrB, form domains of a single polypeptide together with a third thioredoxin-like domain; Neisseria gonorrhoeae [Ezraty 2005]
- the Cys residue within the conserved sequence motif GCFWG at the N-terminus is essential for catalytic activity; Escherichia coli, Bos taurus [Weissbach 2005]
- the enzyme forms are produced as individual folded entities, but in vivo the enzyme is part of a three-domain protein named PILB, with the central domain exhibiting MsrA activity, and the C-terminal domain showing MsrB activity; Neisseria meningitidis [Boschi-Muller 2005]
- x * 20900, calculated from amino acid sequence; Nicotiana tabacum [Liu 2013]
- x * 21000, SDS-PAGE; Nicotiana tabacum [Liu 2013]
- x * 21000-27000, about, recombinant MsrA, SDS-PAGE; Mycobacterium tuberculosis [St.John 2001]
- x * 21898, about, recombinant MsrA domain, mass spectrometry; Neisseria meningitidis [Olry 2002]
- x * 22000, SDS-PAGE; Solanum lycopersicum [Dai 2012]
- x * 23649, calculated from amino acid sequence; Homo sapiens [Lim 2011]
- x * 25000, MsrA; Drosophila melanogaster, Haemophilus influenzae, Mus musculus, Escherichia coli, Homo sapiens, Saccharomyces cerevisiae, Bos taurus, Neisseria meningitidis, Streptococcus pneumoniae, Helicobacter pylori, Dickeya chrysanthemi, Streptococcus gordonii [Weissbach 2005]
- x * 26000, SDS-PAGE; Salmonella enterica, Salmonella enterica subsp. enterica serovar Typhimurium [Dixit 2017, Sarkhel 2017]
- x * 27000, SDS-PAGE; Dickeya chrysanthemi [Beraud 2002]
- x * 29700, recombinant MsrA, SDS-PAGE; Caenorhabditis elegans [Lee 2005]
- x * 43000, Msr, SDS-PAGE; Helicobacter pylori [Alamuri 2004]
- x * 57000, MsrA/B; Neisseria gonorrhoeae [Weissbach 2005]
- dimer (and monomer. Monomeric CoMsrA dimerizes in the presence of its substrate methionine sulfoxide via an intermolecular disulfide bond between catalytic Cys16 residues. The dimeric MsrA is resolved by the reductant glutaredoxin); Alkaliphilus oremlandii [Lee 2015]
- heterodimer (1 * 23000 + 1 * 16000, SDS-PAGE); Mus musculus [Jia 2011]
- homodimer (2 * 16000, SDS-PAGE); Mus musculus [Jia 2011]
- monomer; Bacillus subtilis, Escherichia coli, Neisseria meningitidis, Xanthomonas campestris [Boschi-Muller 2005, Kauffmann 2005]
- monomer (1 * 20000, deduced from amino acid sequence); Trypanosoma cruzi [Arias 2010]
- monomer (and dimer. monomeric CoMsrA dimerizes in the presence of its substrate methionine sulfoxide via an intermolecular disulfide bond between catalytic Cys16 residues. The dimeric MsrA is resolved by the reductant glutaredoxin); Alkaliphilus oremlandii [Lee 2015]
- More solution structure and dynamics of the N-terminal domain from Neisseria meningitidis, in its reduced and oxidized forms Neisseria meningitidis; Neisseria meningitidis [Quinternet 2008]

Molecular weight:
- 16000 Da (1 * 23000 + 1 * 16000, SDS-PAGE); Mus musculus [Jia 2011]
- 16000 Da (2 * 16000, SDS-PAGE); Mus musculus [Jia 2011]
- 20000 Da (deduced from amino acid sequence); Trypanosoma cruzi [Arias 2010]
- 20900 Da (x * 20900, calculated from amino acid sequence); Nicotiana tabacum [Liu 2013]
- 21000 Da; Trypanosoma brucei brucei [Guerrero 2017]
- 21000 Da (calculated from sequence); Leptospira interrogans [Sasoni 2021]
- 21000 Da (x * 21000, SDS-PAGE); Nicotiana tabacum [Liu 2013]
- 21898 Da (x * 21898, about, recombinant MsrA domain, mass spectrometry); Neisseria meningitidis [Olry 2002]
- 22000 Da (x * 22000, SDS-PAGE); Solanum lycopersicum [Dai 2012]
- 23000 Da (1 * 23000 + 1 * 16000, SDS-PAGE); Mus musculus [Jia 2011]
- 23000 Da (His-tagged enzyme isoform MSRA, SDS-PAGE); Trypanosoma cruzi [Arias 2010]
- 23000 Da (calculated from sequence); Leptospira interrogans [Sasoni 2021]
- 23649 Da (x * 23649, calculated from amino acid sequence); Homo sapiens [Lim 2011]
- 24000 Da (His-tagged enzyme isoform MSR10, SDS-PAGE); Trypanosoma cruzi [Arias 2010]
- 25000 Da (SDS-PAGE); Mus musculus [Zhao 2010]
- 25000 Da (x * 25000, MsrA); Drosophila melanogaster, Haemophilus influenzae, Mus musculus, Escherichia coli, Homo sapiens, Saccharomyces cerevisiae, Bos taurus, Neisseria meningitidis, Streptococcus pneumoniae, Helicobacter pylori, Dickeya chrysanthemi, Streptococcus gordonii [Weissbach 2005]
- 26000 Da (SDS-PAGE); Salmonella enterica subsp. enterica serovar Typhimurium [Sarkhel 2017]
- 27000 Da (x * 27000, SDS-PAGE); Dickeya chrysanthemi [Beraud 2002]
- 29700 Da (x * 29700, recombinant MsrA, SDS-PAGE); Caenorhabditis elegans [Lee 2005]
- 30000 Da (His-tagged enzyme isoform MSR180, SDS-PAGE); Trypanosoma cruzi [Arias 2010]
- 43000 Da (x * 43000, Msr, SDS-PAGE); Helicobacter pylori [Alamuri 2004]
- 57000 Da (x * 57000, MsrA/B); Neisseria gonorrhoeae [Weissbach 2005]

pH optimum:
- 5.5 (assay at); Neisseria meningitidis [Antoine 2003]
- 6.9 (assay at); Neisseria gonorrhoeae [Lowther 2002]
- 7 (assay at); Saccharomyces cerevisiae [Hanbauer 2006]
- 7-7.5; Caenorhabditis elegans [Lee 2005]
- 7.4 (assay at); Escherichia coli, Bos taurus, Homo sapiens, Staphylococcus aureus, Helicobacter pylori, Aggregatibacter actinomycetemcomitans, Dickeya chrysanthemi [Brot 1981, Lowther 2000, Hansel 2002, Moskovitz 2002, Spector 2003, Etienne 2003, Alamuri 2004, Kuschel 1999, Mintz 2002, Yermolaieva 2004, El Hassouni 1999]
- 7.5 (assay at); Escherichia coli, Saccharomyces cerevisiae, Staphylococcus aureus, Mus musculus, Homo sapiens, Arabidopsis thaliana [Moskovitz 2000, Singh 2003, Koc 2004, Kim 2005, Ogawa 2006, Romero 2006, Moskovitz 1998]
- 7.5-8 (assay at); Arabidopsis thaliana [Romero 2006]
- 7.5-8 (optimum pH of the MsrA domain); Thermococcus kodakarensis [Fukushima 2007]
- 8; Pseudomonas monteilii, Pseudomonas alcaliphila [Peng 2018, Yang 2019]
- 8 (L-methionine formation); Neisseria meningitidis [Antoine 2003]
- 8 (assay at); Escherichia coli, Neisseria meningitidis, Arabidopsis thaliana [Boschi-Muller 2005, Romero 2004, Romero 2006]
- 8-9 (activity drops dramatically below pH 8.0 or above pH 9.0); Nicotiana tabacum [Liu 2013]

pH range:
- 5.5-8; Neisseria meningitidis [Antoine 2003]
- 6-10 (the enzyme has more than 60% of activity between pH 7.0 and pH 10.0); Pseudomonas monteilii [Peng 2018]
- 6.5-8.5 (sharp decrease below pH 6.5 and above pH 8.5); Caenorhabditis elegans [Lee 2005]
- 7.5-9.5 (the enzyme shows more than 50% activity between pH 7.5 and 9.5); Nicotiana tabacum [Liu 2013]

Temperature optimum:
- 22 °C (assay at); Arabidopsis thaliana [Romero 2006]
- 25 assay at; Arabidopsis thaliana [Gustavsson 2002]
- 25 °C (assay at); Escherichia coli, Neisseria meningitidis, Dickeya chrysanthemi [Boschi-Muller 2005, Antoine 2003, El Hassouni 1999]
- 30 °C; Pseudomonas monteilii, Pseudomonas alcaliphila [Peng 2018, Yang 2019]
- 37 °C (about); Caenorhabditis elegans [Lee 2005]
- 37 °C (assay at); Escherichia coli, Saccharomyces cerevisiae, Bos taurus, Homo sapiens, Staphylococcus aureus, Neisseria gonorrhoeae, Mus musculus, Aggregatibacter actinomycetemcomitans [Brot 1981, Moskovitz 2000, Lowther 2000, Hansel 2002, Moskovitz 2002, Spector 2003, Etienne 2003, Singh 2003, Lowther 2002, Koc 2004, Kim 2005, Kuschel 1999, Hanbauer 2006, Ogawa 2006, Mintz 2002, Yermolaieva 2004, Moskovitz 1998]
- 42 °C (the activity declines sharply after 42°C, falling to the minimum at 57°C (17.6% of maximal activity)); Nicotiana tabacum [Liu 2013]
- 60 °C (MsrA domain of MsrABTk, substrate: dabsyl-L-methionine-(S)-S-oxide); Thermococcus kodakarensis [Fukushima 2007]

Temperature range:
- 17-57 °C (activity rapidly decreases below 17°C and above 57°C); Caenorhabditis elegans [Lee 2005]
- 20-40 °C (the enzyme retains almost 80% of its activity between 20 and 40°C. Less than 1% of activity remains at 55°C); Pseudomonas monteilii [Peng 2018]
- 37-47 °C (the enzyme retains over 77% relative activity between 37 and 47°C); Nicotiana tabacum [Liu 2013]

pI:
- 5.7 (calculated from amino acid sequence); Nicotiana tabacum [Liu 2013]

Thermal stability:
- 51.3 °C (wild-type, melting temperature); Treponema denticola [Han 2016]
- 53.6 °C (isolated MrsA domain, melting temperature); Treponema denticola [Han 2016]
- 80 °C (half-life of MsrABTk is 30 min. Half-life of the MsrA domain within the MsrABTk protein is 27 min. The recombinant MsrA protein shows a half-life of less than 1 min. The MsrA domain is stabilized through its physical interaction with the more thermostable MsrB domain); Thermococcus kodakarensis [Fukushima 2007]
- 85 °C (75% decrease in activity after 2.5 min, MsrABTk); Thermococcus kodakarensis [Fukushima 2007]

Storage:
- -80°C, 20 mM Tris-HCl pH 7.5, 1 mM EDTA, and 4% (v/v) glycerol, at least 12 months, the purified recombinant enzyme remains stable; Trypanosoma cruzi [Arias 2010]
- -80°C, 8 months, no loss of activity; Leptospira interrogans [Sasoni 2021]

Organic solvents:
- 1,4-dioxane (the enzyme retains more than 75% activity at a concentration of 8%); Pseudomonas monteilii [Peng 2018]
- 2-propanol (the enzyme retains more than 75% activity at a concentration of 8%); Pseudomonas monteilii [Peng 2018]
- Ethanol (the enzyme retains more than 75% activity at a concentration of 8%); Pseudomonas monteilii [Peng 2018]
- Methanol (the enzyme retains more than 75% activity at a concentration of 8%); Pseudomonas monteilii [Peng 2018]

References:
[Brot 1981] Brot, N.; Weissbach, L.; Werth, J.; Weissbach, H. Enzymatic reduction of protein-bound methionine sulfoxide (1981), Proc. Natl. Acad. Sci. USA, 78, 2155-2158.
[Moskovitz 2000] Moskovitz, J.; Poston, J.M.; Berlett, B.S.; Nosworthy, N.J.; Szczepanowski, R.; Stadtman, E.R. Identification and characterization of a putative active site for peptide methionine sulfoxide reductase (MsrA) and its substrate stereospecificity (2000), J. Biol. Chem., 275, 14167-14172.
[Lowther 2000] Lowther, W.T.; Brot, N.; Weissbach, H.; Honek, J.F.; Matthews, B.W. Thiol-disulfide exchange is involved in the catalytic mechanism of peptide methionine sulfoxide reductase (2000), Proc. Natl. Acad. Sci. USA, 97, 6463-6468.
[St.John 2001] St.John, G.; Brot, N.; Ruan, J.; Erdjument-Bromage, H.; Tempst, P.; Weissbach, H.; Nathan, C. Peptide methionine sulfoxide reductase from Escherichia coli and Mycobacterium tuberculosis protects bacteria against oxidative damage from reactive nitrogen intermediates (2001), Proc. Natl. Acad. Sci. USA, 98, 9901-9906.
[Olry 2002] Olry, A.; Boschi-Muller, S.; Marraud, M.; Sanglier-Cianferani, S.; Van Dorsselear, A.; Branlant, G. Characterization of the methionine sulfoxide reductase activities of PILB, a probable virulence factor from Neisseria meningitidis (2002), J. Biol. Chem., 277, 12016-12022.
[Hansel 2002] Hansel, A.; Kuschel, L.; Hehl, S.; Lemke, C.; Agricola, H.J.; Hoshi, T.; Heinemann, S.H. Mitochondrial targeting of the human peptide methionine sulfoxide reductase (MSRA), an enzyme involved in the repair of oxidized proteins (2002), FASEB J., 16, 911-913.
[Weissbach 2002] Weissbach, H.; Etienne, F.; Hoshi, T.; Heinemann, S.H.; Lowther, W.T.; Matthews, B.; St John, G.; Nathan, C.; Brot, N. Peptide methionine sulfoxide reductase: structure, mechanism of action, and biological function (2002), Arch. Biochem. Biophys., 397, 172-178.
[Lee 2005] Lee, B.C.; Lee, Y.K.; Lee, H.J.; Stadtman, E.R.; Lee, K.H.; Chung, N. Cloning and characterization of antioxidant enzyme methionine sulfoxide-S-reductase from Caenorhabditis elegans (2005), Arch. Biochem. Biophys., 434, 275-281.
[Moskovitz 2002] Moskovitz, J.; Singh, V.K.; Requena, J.; Wilkinson, B.J.; Jayaswal, R.K.; Stadtman, E.R. Purification and characterization of methionine sulfoxide reductases from mouse and Staphylococcus aureus and their substrate stereospecificity (2002), Biochem. Biophys. Res. Commun., 290, 62-65.
[Spector 2003] Spector, D.; Etienne, F.; Brot, N.; Weissbach, H. New membrane-associated and soluble peptide methionine sulfoxide reductases in Escherichia coli (2003), Biochem. Biophys. Res. Commun., 302, 284-289.
[Etienne 2003] Etienne, F.; Resnick, L.; Sagher, D.; Brot, N.; Weissbach, H. Reduction of Sulindac to its active metabolite, sulindac sulfide: assay and role of the methionine sulfoxide reductase system (2003), Biochem. Biophys. Res. Commun., 312, 1005-1010.
[Weissbach 2005] Weissbach, H.; Resnick, L.; Brot, N. Methionine sulfoxide reductases: history and cellular role in protecting against oxidative damage (2005), Biochim. Biophys. Acta, 1703, 203-212.
[Ezraty 2005] Ezraty, B.; Aussel, L.; Barras, F. Methionine sulfoxide reductases in prokaryotes (2005), Biochim. Biophys. Acta, 1703, 221-229.
[Boschi-Muller 2005] Boschi-Muller, S.; Olry, A.; Antoine, M.; Branlant, G. The enzymology and biochemistry of methionine sulfoxide reductases (2005), Biochim. Biophys. Acta, 1703, 231-238.
[Kauffmann 2005] Kauffmann, B.; Aubry, A.; Favier, F. The three-dimensional structures of peptide methionine sulfoxide reductases: current knowledge and open questions (2005), Biochim. Biophys. Acta, 1703, 249-260.
[Antoine 2003] Antoine, M.; Boschi-Muller, S.; Branlant, G. Kinetic characterization of the chemical steps involved in the catalytic mechanism of methionine sulfoxide reductase A from Neisseria meningitidis (2003), J. Biol. Chem., 278, 45352-45357.
[Singh 2003] Singh, V.K.; Moskovitz, J. Multiple methionine sulfoxide reductase genes in Staphylococcus aureus: expression of activity and roles in tolerance of oxidative stress (2003), Microbiology, 149, 2739-2747.
[Alamuri 2004] Alamuri, P.; Maier, R.J. Methionine sulphoxide reductase is an important antioxidant enzyme in the gastric pathogen Helicobacter pylori (2004), Mol. Microbiol., 53, 1397-1406.
[Lowther 2002] Lowther, W.T.; Weissbach, H.; Etienne, F.; Brot, N.; Matthews, B.W. The mirrored methionine sulfoxide reductases of Neisseria gonorrhoeae pilB (2002), Nat. Struct. Biol., 9, 348-352.
[Gustavsson 2002] Gustavsson, N.; Kokke, B.P.; Harndahl, U.; Silow, M.; Bechtold, U.; Poghosyan, Z.; Murphy, D.; Boelens, W.C.; Sundby, C. A peptide methionine sulfoxide reductase highly expressed in photosynthetic tissue in Arabidopsis thaliana can protect the chaperone-like activity of a chloroplast-localized small heat shock protein (2002), Plant J., 29, 545-553.
[Romero 2004] Romero, H.M.; Berlett, B.S.; Jensen, P.J.; Pell, E.J.; Tien, M. Investigations into the role of the plastidial peptide methionine sulfoxide reductase in response to oxidative stress in Arabidopsis (2004), Plant Physiol., 136, 3784-3794.
[Koc 2004] Koc, A.; Gasch, A.P.; Rutherford, J.C.; Kim, H.Y.; Gladyshev, V.N. Methionine sulfoxide reductase regulation of yeast lifespan reveals reactive oxygen species-dependent and -independent components of aging (2004), Proc. Natl. Acad. Sci. USA, 101, 7999-8004.
[Kim 2005] Kim, H.Y.; Gladyshev, V.N. Role of structural and functional elements of mouse methionine-S-sulfoxide reductase in its subcellular distribution (2005), Biochemistry, 44, 8059-8067.
[Moskovitz 2005b] Moskovitz, J. Roles of methionine suldfoxide reductases in antioxidant defense, protein regulation and survival (2005), Curr. Pharm. Des., 11, 1451-1457.
[Kuschel 1999] Kuschel, L.; Hansel, A.; Schonherr, R.; Weissbach, H.; Brot, N.; Hoshi, T.; Heinemann, S.H. Molecular cloning and functional expression of a human peptide methionine sulfoxide reductase (hMsrA) (1999), FEBS Lett., 456, 17-21.
[Hanbauer 2006] Hanbauer, I.; Moskovitz, J. The yeast cytosolic thioredoxins are involved in the regulation of methionine sulfoxide reductase A (2006), Free Radic. Biol. Med., 40, 1391-1396.
[Beraud 2002] Beraud, S.; Bersch, B.; Brutscher, B.; Gans, P.; Barras, F.; Blackledge, M. Direct structure determination using residual dipolar couplings: reaction-site conformation of methionine sulfoxide reductase in solution (2002), J. Am. Chem. Soc., 124, 13709-13715.
[Ogawa 2006] Ogawa, F.; Sander, C.S.; Hansel, A.; Oehrl, W.; Kasperczyk, H.; Elsner, P.; Shimizu, K.; Heinemann, S.H.; Thiele, J.J. The repair enzyme peptide methionine-S-sulfoxide reductase is expressed in human epidermis and upregulated by UVA radiation (2006), J. Invest. Dermatol., 126, 1128-1134.
[Mintz 2002] Mintz, K.P.; Moskovitz, J.; Wu, H.; Fives-Taylor, P.M. Peptide methionine sulfoxide reductase (MsrA) is not a major virulence determinant for the oral pathogen Actinobacillus actinomycetemcomitans (2002), Microbiology, 148, 3695-3703.
[Romero 2006] Romero, H.M.; Pell, E.J.; Tien, M. Expression profile analysis and biochemical properties of the peptide methionine sulfoxide reductase A (PMSRA) gene family in Arabidopsis (2006), Plant Sci., 170, 705-714.
[Yermolaieva 2004] Yermolaieva, O.; Xu, R.; Schinstock, C.; Brot, N.; Weissbach, H.; Heinemann, S.H.; Hoshi, T. Methionine sulfoxide reductase A protects neuronal cells against brief hypoxia/reoxygenation (2004), Proc. Natl. Acad. Sci. USA, 101, 1159-1164.
[Moskovitz 1998] Moskovitz, J.; Flescher, E.; Berlett, B.S.; Azare, J.; Poston, J.M.; Stadtman, E.R. Overexpression of peptide-methionine sulfoxide reductase in Saccharomyces cerevisiae and human T cells provides them with high resistance to oxidative stress (1998), Proc. Natl. Acad. Sci. USA, 95, 14071-14075.
[El Hassouni 1999] El Hassouni, M.; Chambost, J.P.; Expert, D.; Van Gijsegem, F.; Barras, F. The minimal gene set member msrA, encoding peptide methionine sulfoxide reductase, is a virulence determinant of the plant pathogen Erwinia chrysanthemi (1999), Proc. Natl. Acad. Sci. USA, 96, 887-892.
[Quinternet 2008] Quinternet, M.; Tsan, P.; Neiers, F.; Beaufils, C.; Boschi-Muller, S.; Averlant-Petit, M.C.; Branlant, G.; Cung, M.T. Solution structure and dynamics of the reduced and oxidized forms of the N-terminal domain of PilB from Neisseria meningitidis (2008), Biochemistry, 47, 8577-8589.
[Fukushima 2007] Fukushima, E.; Shinka, Y.; Fukui, T.; Atomi, H.; Imanaka, T. Methionine sulfoxide reductase from the hyperthermophilic archaeon Thermococcus kodakaraensis, an enzyme designed to function at suboptimal growth temperatures (2007), J. Bacteriol., 189, 7134-7144.
[Zhao 2010] Zhao, H.; Kim, G.; Liu, C.; Levine, R.L. Transgenic mice overexpressing methionine sulfoxide reductase A: characterization of embryonic fibroblasts (2010), Free Radic. Biol. Med., 49, 641-648.
[Arias 2010] Arias, D.G.; Cabeza, M.S.; Erben, E.D.; Carranza, P.G.; Lujan, H.D.; Tellez Inon, M.T.; Iglesias, A.A.; Guerrero, S.A. Functional characterization of methionine sulfoxide reductase A from Trypanosoma spp. (2010), Free Radic. Biol. Med., 50, 37-46.
[Lim 2013] Lim, J.C.; Kim, G.; Levine, R.L. Stereospecific oxidation of calmodulin by methionine sulfoxide reductase A (2013), Free Radic. Biol. Med., 61C, 257-264.
[Jia 2011] Jia, P.; Zhang, C.; Jia, Y.; Webster, K.A.; Huang, X.; Kochegarov, A.A.; Lemanski, S.L.; Lemanski, L.F. Identification of a truncated form of methionine sulfoxide reductase A expressed in mouse embryonic stem cells (2011), J. Biomed. Sci., 18, 46.
[Lim 2011] Lim, J.C.; You, Z.; Kim, G.; Levine, R.L. Methionine sulfoxide reductase A is a stereospecific methionine oxidase (2011), Proc. Natl. Acad. Sci. USA, 108, 10472-10477.
[Dai 2012] Dai, C.; Han, W.; Wang, M.H. Two highly homologous methionine sulfoxide reductase A from tomato (Solanum lycopersicum), exhibit distinct catalytic properties (2012), Protein J., 31, 285-292.
[Liu 2013] Liu, L.; Wang, M.H. Expression and biological properties of a novel methionine sulfoxide reductase A in tobacco (Nicotiana tabacum) (2013), Protein J., 32, 266-274.
[Kriznik 2014] Kriznik, A.; Boschi-Muller, S.; Branlant, G. Kinetic evidence that methionine sulfoxide reductase A can reveal its oxidase activity in the presence of thioredoxin (2014), Arch. Biochem. Biophys., 548, 54-59 .
[Kim 2015] Kim, M.J.; Jeong, J.; Jeong, J.; Hwang, K.Y.; Lee, K.J.; Kim, H.Y. Mechanism of 1-Cys type methionine sulfoxide reductase A regeneration by glutaredoxin (2015), Biochem. Biophys. Res. Commun., 457, 567-571 .
[Kim 2016] Kim, G.; Levine, R.L. A methionine residue promotes hyperoxidation of the catalytic cysteine of mouse methionine sulfoxide reductase A (2016), Biochemistry, 55, 3586-3593 .
[Han 2016] Han, A.R.; Kim, M.J.; Kwak, G.H.; Son, J.; Hwang, K.Y.; Kim, H.Y. Essential role of the linker region in the higher catalytic efficiency of a bifunctional MsrA-MsrB fusion protein (2016), Biochemistry, 55, 5117-5127 .
[Zhu 2016] Zhu, Q.; El-Mergawy, R.G.; Zhou, Y.; Chen, C.; Heinemann, S.H.; Schoenherr, R.; Robaa, D.; Sippl, W.; Scriba, G.K. Stereospecific capillary electrophoresis assays using pentapeptide substrates for the study of Aspergillus nidulans methionine sulfoxide reductase A and mutant enzymes (2016), Electrophoresis, 37, 2083-2090 .
[Lee 2015] Lee, E.H.; Lee, K.; Kwak, G.H.; Park, Y.S.; Lee, K.J.; Hwang, K.Y.; Kim, H.Y. Evidence for the dimerization-mediated catalysis of methionine sulfoxide reductase A from Clostridium oremlandii (2015), PLoS ONE, 10, e0131523 .
[Dixit 2017] Dixit, S.K.; Hota, D.P.; Rajan, P.; Mishra, P.K.; Goswami, T.K.; Mahawar, M. Salmonella Typhimurium methionine sulfoxide reductase A (MsrA) prefers TrxA in repairing methionine sulfoxide (2017), Prep. Biochem. Biotechnol., 47, 137-142 .
[Kim 2021] Kim, S.; Lee, K.; Park, S.H.; Kwak, G.H.; Kim, M.S.; Kim, H.Y.; Hwang, K.Y. Structural insights into a bifunctional peptide methionine sulfoxide reductase MsrA/B fusion protein from Helicobacter pylori (2021), Antioxidants (Basel), 10, 389 .
[Sarkhel 2017] Sarkhel, R.; Rajan, P.; Gupta, A.K.; Kumawat, M.; Agarwal, P.; Shome, A.; Puii, L.; Mahawar, M. Methionine sulfoxide reductase A of Salmonella Typhimurium interacts with several proteins and abets in its colonization in the chicken (2017), Biochim. Biophys. Acta Gen. Subj., 1861, 3238-3245 .
[Sasoni 2021] Sasoni, N.; Hartman, M.; Guerrero, S.; Iglesias, A.; Arias, D. Functional characterization of methionine sulfoxide reductases from Leptospira interrogans (2021), Biochim. Biophys. Acta Proteins Proteom., 1869, 140575 .
[Peng 2018] Peng, L.; Wen, Y.; Chen, Y.; Yuan, Z.; Zhou, Y.; Cheng, X.; Chen, Y.; Yang, J. Biocatalytic preparation of chiral sulfoxides through asymmetric reductive resolution by methionine sulfoxide reductase A (2018), ChemCatChem, 10, 3284-3290 .
[Guerrero 2017] Guerrero, S.A.; Arias, D.G.; Cabeza, M.S.; Law, M.C.Y.; DAmico, M.; Kumar, A.; Wilkinson, S.R. Functional characterisation of the methionine sulfoxide reductase repertoire in Trypanosoma brucei (2017), Free Radic. Biol. Med., 112, 524-533 .
[Yang 2019] Yang, J.; Wen, Y.; Peng, L.; Chen, Y.; Cheng, X.; Chen, Y. Identification of MsrA homologues for the preparation of (R)-sulfoxides at high substrate concentrations (2019), Org. Biomol. Chem., 17, 3381-3388 .